Candidate Homo sapiens genes, from OCR of the figure and alias matching: MSN, CTNNB1, RUNX2

Caption: The scheme plot illustrates the role and signaling pathway of MSN in regulating CRC progression
Paper: Identification of Moesin (MSN) as a Potential Therapeutic Target for Colorectal Cancer via the β-Catenin-RUNX2 Axis. Chien-Yu Huang, et al. Int J Mol Sci. 2023 Jul;24(13). PMC10341927, F10
Pathway figure: Identification of Moesin (MSN) as a Potential Therapeutic Target for Colorectal Cancer via the Beta-Catenin-RUNX2 Axis
